Mucosal Immunity in IgAN and the Role of HCQ
Hydroxychloroquine sulfate for IgA nephropathy: mechanisms and therapeutic potential in improving proteinuria and alleviating disease progression - a literature review. Liao Yilei, et al. BMC Nephrol. 2025;26(NA). PMC12210545, F2

Mucosal Immunity in IgAN and the Role of HCQ. In patients with IgAN, accumulated uremic toxins promote the release of inflammatory substances, alter intestinal permeability, and impair intestinal epithelial tight junctions. Consequently, pathogens have an increased likelihood of crossing the intestinal mucosal barrier. LPS on the bacterial surface specifically activates the TLR4 signaling pathway, which generates IL-6, IFN-α, and IFN-β via the MyD88-NF-κB and MyD88-IRF7 pathways. Intracellular TLRs TLR9 and TLR7 are also present. The endoplasmic reticulum synthesizes intact TLR9/7 molecules. TLR9/7 exit the endoplasmic reticulum, traverse the Golgi apparatus, and reach the lysosome. In the lysosome, their ectodomains are cleaved and hydrolyzed, forming signaling-competent TLR9/7 molecules. Upon activation by ligands, TLR9 engages two signaling pathways, MyD88-NF-κB and MyD88-IRF7. In contrast, TLR7 activation leads to IL-6 production exclusively through the MyD88-NF-κB signaling pathway. IL-6 up-regulates APRIL, promotes Th17 cells production and inhibits the Cosmc gene expression. In the presence of Cosmc, C1GALT1 transfers β-galactose to 1,3-GalNAc via the UDP-galactose transporter, facilitating IgA1 formation. However, LPS and IL-6 inhibit Cosmc expression and decrease expression and activity of C1GALT1, decreasing the transfer of β-galactose to 1,3-GalNAc on IgA1. This results in an elevated level of Gd-IgA1, exacerbating the immune response and establishing a vicious cycle. HCQ repairs intestinal epithelial tight junctions, safeguards the junctional proteins ZO-1 and Occludin, and restricts pathogen translocation across the intestinal barrier. Additionally, HCQ inhibits lysosomal acidification, blocking the cleavage of the ectodomains of TLR9/7. It also prevents the binding of TLR9/7 to their ligands. At a concentration of 30 µM, HCQ completely suppresses the TLR-MyD88-NF-κB and TLR-MyD88-IRF7 signaling pathways. IgAN, IgA nephropathy; HCQ, hydroxychloroquine; Gd-IgA1, galactose-deficient IgA1; LPS, lipopolysaccharides; MyD88, myeloid differentiation factor 88; NF-κB, nuclear factor kappa-B; IRF7; interferon regulatory factor 7; Cosmc, core β1,3GalT-specific molecular Chaperone; C1GALT1, core-1 β1-3galactosyltransferase; TLR, Toll-like receptor; CpG-ODN, class c CpG oligodeoxynucleotides

Automatic matches of the figure's words to Homo sapiens gene names (unchecked): TLR1, TLR2, TLR3, TLR4, TLR5, TLR6, TLR7, TLR8, TLR9, TLR10, NFKB1, IFNA1, IRF6, TNFSF13, ANP32B, C1GALT1, TNF, PIGA, IGAN1, IGHA1
